Calpain-mediated cleavage generates a ZBTB18 N-terminal product that regulates HIF1A signaling and glioblastoma metabolism.
Source: Biofactoid, through Pathway Commons. Organism: Homo sapiens.
Genes (3): CTBP1, CTBP2, ZBTB18
Pathway Commons derived these pairs by rule from the database's reactions. Any PMIDs belong to those reactions, and may not test the pair.

Binary relations derived from the pathway's reactions:
CTBP1 interacts with CTBP2 [PMID 9858600, 16702210, 21988832, 24722188, 25228645, 25416956 and 16 more]; ZBTB18 [PMID 24722188, 28514442, 33961781, 35800763, 36414381].
CTBP2 interacts with ZBTB18 [PMID 25416956, 32296183, 32971103, 33961781, 35800763, 36414381].